A drug

Properties:
  Formula: C14H10F3NO5
  Exact mass: 329.0511
  Mol weight: 329.23

Efficacy:
  Antityrosinemia

Diseases:
  Hereditary tyrosinemia type 1

Targets:
  HPD

Pathways of the targets:
  Ubiquinone and other terpenoid-quinone biosynthesis (hsa00130)
  Tyrosine metabolism (hsa00350)
  Phenylalanine metabolism (hsa00360)

Networks:
  Phenylalanine and tyrosine metabolism (nt06016)

Interactions:
  CYP inhibition: CYP2C9
  Transporter inhibition: SLC22A6, SLC22A8

Class:
  Metabolizing enzyme inhibitor
  DG01643  CYP2C9 inhibitor
  Transporter inhibitor
  DG02901  SLC22A6 inhibitor
  DG02866  SLC22A8 inhibitor

Name of this drug: Nitisinone (JAN/USAN/INN)
KEGG drug D05177
Also called: Orfadin (TN)

Classification:
  Anatomical Therapeutic Chemical (ATC) classification > A ALIMENTARY TRACT AND METABOLISM > A16 OTHER ALIMENTARY TRACT AND METABOLISM PRODUCTS > A16A OTHER ALIMENTARY TRACT AND METABOLISM PRODUCTS > A16AX Various alimentary tract and metabolism products > A16AX04 Nitisinone
  USP drug classification > Genetic, Enzyme, or Protein Disorder: Replacement, Modifiers, Treatment > Nitisinone
  Therapeutic category of drugs in Japan > 3  Agents affecting metabolism > 39  Other agents affecting metabolism > 399  Miscellaneous > 3999  Others
  Drug groups > Metabolizing enzyme inhibitor > DG01643  CYP2C9 inhibitor
  Drug groups > Transporter inhibitor > DG02901  SLC22A6 inhibitor
  Drug groups > Transporter inhibitor > DG02866  SLC22A8 inhibitor
  Target-based classification of drugs > Enzymes > Oxidoreductases (EC1) > Dioxygenases > HPD
  New drug approvals in the USA [br08319.html] > New molecular entities and new therapeutic biological products
  New drug approvals in Europe [br08329.html] > European public assessment reports (EPAR) authorised medicine
  New drug approvals in Japan [br08318.html] > Drugs with new active ingredients
  New drug approvals in the USA, Europe and Japan [br08328.html] > Approval dates by FDA, EMA and PMDA
  Drug metabolizing enzymes and transporters [br08309.html] > Drug metabolizing enzymes
  Drug metabolizing enzymes and transporters [br08309.html] > Drug transporters
  Pharmacogenomic biomarkers [br08341.html] > Germline mutations in genetic disorder treatments

Comment:
  Treatment of hereditary tyrosinemia
  Therapeutic category: 3999
  ATC code: A16AX04
  Product: D05177<JP/US>

Cross-references:
  CAS: 104206-65-7
  PubChem: 47206901
  LigandBox: D05177
  NIKKAJI: J519.110F
